SynGO synapse annotation of Nckipsd
Organism: Rattus norvegicus
Type: Gene Ontology causal activity model
Rationale: "To assess the mechanism underlying its synaptic targeting, we performed immunocytochemical assays on GFP-SPIN90-transfected hippocampal neurons. Anti-SPIN90 antibody clearly stained GFP-SPIN90 spots, as revealed by an exact match between GFP signals and signals generated by immunostaining with anti-SPIN90 antibody (Fig. 1A). Moreover GFP-SPIN90 accumulated at spines in association with the postsynaptic marker, PSD95, and adjacent to the presynaptic marker, Vamp2 (Fig. 1B)" Figure 4, 5: SPIN90 (NCKIPSD) phosphorylation increased its postsynaptic localization and binds PSD95 (DLG4) and Shank with increased efficiency.. Experimental description: Results, Figure 1 legend: "Rat hippocampal neurons transfected with GFP-SPIN90 at DIV 10-12 were fixed at DIV 19-21 and labeled with the indicated antibodies" antibody: Polyclonal anti-SPIN90 serum was described previously PMID:21763308
Gene products: Nckipsd

Annotated activities:
1. activity of Nckipsd [cell-based assay, confocal microscopy, immunodetection assay, over expression analysis: PMID 23342115]
   occurs in: postsynapse (part of glutamatergic synapse (part of hippocampal formation)) [PMID 23342115]